Pathway: Mycotoxin biosynthesis
Organism: Monascus purpureus (Red mold) (Monascus anka)

Class: Mycotoxin biosynthesis

Member: Esterase mpl1, gene mpl1, UniProt Q1ERH9, EC 3.1.2.-
  Function: Esterase; part of the gene cluster that mediates the biosynthesis of the mycotoxin citrinin, a hepato-nephrotoxic compound to humans due to inhibition of respiration complex III (PubMed:17586673, PubMed:19012408, PubMed:19111642, PubMed:27913218, PubMed:28238725). The pathway begins with the synthesis of a keto-aldehyde intermediate by the citrinin PKS (pksCT) from successive condensations of 4 malonyl-CoA units, presumably with a simple acetyl-CoA starter unit (PubMed:28238725). Release of the keto-aldehyde intermediate is consistent with the presence of the C-terminal reductive release domain (PubMed:28238725). Mp11 collaborates with pksCT by catalyzing the hydrolysis of ACP-bound acyl intermediates to free the ACP from stalled intermediates (By similarity). Mpl2 then catalyzes the oxidation of the C-12 methyl of the ketone intermediate to an alcohol intermediate which is further oxidized by the oxidoreductase mpl7 to produce a bisaldehyde intermediate (PubMed:27913218). The fourth catalytic step is catalyzed by the mpl4 aldehyde dehydrogenase (PubMed:27913218). The final transformation is the reduction of C-3 by mpl6 to provide the chemically stable citrinin nucleus (PubMed:27913218).
  Evidence for the pathway: experimental (PMID:27913218)
Member: 2-oxoglutarate-dependent dioxygenase mpl2, gene mpl2, UniProt Q1ERI0, EC 1.14.-.-
  Cofactors: Fe(2+)
  Function: 2-oxoglutarate-dependent dioxygenase; part of the gene cluster that mediates the biosynthesis of the mycotoxin citrinin, a hepato-nephrotoxic compound to humans due to inhibition of respiration complex III (PubMed:17586673, PubMed:19012408, PubMed:19111642, PubMed:27913218, PubMed:28238725). The pathway begins with the synthesis of a keto-aldehyde intermediate by the citrinin PKS (pksCT) from successive condensations of 4 malonyl-CoA units, presumably with a simple acetyl-CoA starter unit (PubMed:28238725). Release of the keto-aldehyde intermediate is consistent with the presence of the C-terminal reductive release domain (PubMed:28238725). Mp11 collaborates with pksCT by catalyzing the hydrolysis of ACP-bound acyl intermediates to free the ACP from stalled intermediates (By similarity). Mpl2 then catalyzes the oxidation of the C-12 methyl of the ketone intermediate to an alcohol intermediate which is further oxidized by the oxidoreductase mpl7 to produce a bisaldehyde intermediate (PubMed:27913218). The fourth catalytic step is catalyzed by the mpl4 aldehyde dehydrogenase (PubMed:27913218). The final transformation is the reduction of C-3 by mpl6 to provide the chemically stable citrinin nucleus (PubMed:27913218).
  Evidence for the pathway: experimental (PMID:27913218)
Member: Aldehyde dehydrogenase mpl4, gene mpl4, UniProt Q1ERI2, EC 1.2.1.3
  an aldehyde + NAD(+) + H2O = a carboxylate + NADH + 2 H(+) [RHEA:16185]
  Evidence for the pathway: experimental (PMID:17586673)
Member: Short chain dehydrogenase mpl6, gene mpl6, UniProt A0A144Y7G4, EC 1.1.1.-
  Function: Short chain dehydrogenase; part of the gene cluster that mediates the biosynthesis of the mycotoxin citrinin, a hepato-nephrotoxic compound to humans due to inhibition of respiration complex III (PubMed:19012408, PubMed:19111642, PubMed:27913218, PubMed:28238725). The pathway begins with the synthesis of a keto-aldehyde intermediate by the citrinin PKS (pksCT) from successive condensations of 4 malonyl-CoA units, presumably with a simple acetyl-CoA starter unit (PubMed:28238725). Release of the keto-aldehyde intermediate is consistent with the presence of the C-terminal reductive release domain (PubMed:28238725). Mp11 collaborates with pksCT by catalyzing the hydrolysis of ACP-bound acyl intermediates to free the ACP from stalled intermediates (By similarity). Mpl2 then catalyzes the oxidation of the C-12 methyl of the ketone intermediate to an alcohol intermediate which is further oxidized by the oxidoreductase mpl7 to produce a bisaldehyde intermediate (PubMed:27913218). The fourth catalytic step is catalyzed by the mpl4 aldehyde dehydrogenase (PubMed:27913218). The final transformation is the reduction of C-3 by mpl6 to provide the chemically stable citrinin nucleus (PubMed:27913218).
  Evidence for the pathway: experimental (PMID:27913218)
Member: Dehydrogenase mpl7, gene mpl7, UniProt A0A142PTM2, EC 1.1.-.-
  Cofactors: FAD
  Function: Dehydrogenase; part of the gene cluster that mediates the biosynthesis of the mycotoxin citrinin, a hepato-nephrotoxic compound to humans due to inhibition of respiration complex III (PubMed:19012408, PubMed:19111642, PubMed:27913218, PubMed:28238725). The pathway begins with the synthesis of a keto-aldehyde intermediate by the citrinin PKS (pksCT) from successive condensations of 4 malonyl-CoA units, presumably with a simple acetyl-CoA starter unit (PubMed:28238725). Release of the keto-aldehyde intermediate is consistent with the presence of the C-terminal reductive release domain (PubMed:28238725). Mp11 collaborates with pksCT by catalyzing the hydrolysis of ACP-bound acyl intermediates to free the ACP from stalled intermediates (By similarity). Mpl2 then catalyzes the oxidation of the C-12 methyl of the ketone intermediate to an alcohol intermediate which is further oxidized by the oxidoreductase mpl7 to produce a bisaldehyde intermediate (PubMed:27913218). The fourth catalytic step is catalyzed by the mpl4 aldehyde dehydrogenase (PubMed:27913218). The final transformation is the reduction of C-3 by mpl6 to provide the chemically stable citrinin nucleus (PubMed:27913218).
  Evidence for the pathway: experimental (PMID:27913218)
Member: Citrinin polyketide synthase, gene pksCT, UniProt Q65Z23, EC 2.3.1.-
  Cofactors: pantetheine 4'-phosphate
  Function: Non-reducing polyketide synthase; part of the gene cluster that mediates the biosynthesis of the mycotoxin citrinin, a hepato-nephrotoxic compound to humans due to inhibition of respiration complex III (PubMed:16000748, PubMed:19012408, PubMed:19111642, PubMed:27913218, PubMed:28238725). The pathway begins with the synthesis of a keto-aldehyde intermediate by the citrinin PKS (pksCT) from successive condensations of 4 malonyl-CoA units, presumably with a simple acetyl-CoA starter unit (PubMed:28238725). Release of the keto-aldehyde intermediate is consistent with the presence of the C-terminal reductive release domain (PubMed:28238725). Mp11 collaborates with pksCT by catalyzing the hydrolysis of ACP-bound acyl intermediates to free the ACP from stalled intermediates (By similarity). Mpl2 then catalyzes the oxidation of the C-12 methyl of the ketone intermediate to an alcohol intermediate which is further oxidized by the oxidoreductase mpl7 to produce a bisaldehyde intermediate (PubMed:27913218). The fourth catalytic step is catalyzed by the mpl4 aldehyde dehydrogenase (PubMed:27913218). The final transformation is the reduction of C-3 by mpl6 to provide the chemically stable citrinin nucleus (PubMed:27913218).
  Evidence for the pathway: experimental (PMID:16000748, PMID:28238725)
